PIWIL2 (piwi-like 2 (Drosophila))
Signalling relations curated in SPIKE. Organism: Homo sapiens.

Interacts with: DICER1 (IP) [PMID 12906857]; DDX4 (IP) [PMID 14736746]